tryptoquivaline
Rattus norvegicus, Comparative Toxicogenomics Database, MeSH C010522

Tryptoquivaline results in decreased activity of protein:
- Abcg2 (PMID 15749994)
